Pathway: methanogenesis from dimethylamine
Organism: Methanosarcina mazei (strain ATCC BAA-159 / DSM 3647 / Goe1 / Go1 / JCM 11833 / OCM 88) (Methanosarcina frisia)

Class: One-carbon metabolism

Member: Dimethylamine methyltransferase MtbB1, gene mtbB1 (MM_2050/MM_2051), UniProt P58970, EC 2.1.1.249
  Co(I)-[dimethylamine-specific corrinoid protein] + dimethylamine + H(+) = methyl-Co(III)-[dimethylamine-specific corrinoid protein] + methylamine [RHEA:41175]
  Function: Catalyzes the transfer of a methyl group from dimethylamine to the corrinoid cofactor of MtbC.
Member: Dimethylamine methyltransferase MtbB2, gene mtbB2 (MM_2962/MM_2963), UniProt P58971, EC 2.1.1.249
  Co(I)-[dimethylamine-specific corrinoid protein] + dimethylamine + H(+) = methyl-Co(III)-[dimethylamine-specific corrinoid protein] + methylamine [RHEA:41175]
  Function: Catalyzes the transfer of a methyl group from dimethylamine to the corrinoid cofactor of MtbC.
Member: Dimethylamine methyltransferase MtbB3, gene mtbB3 (MM_1693/MM_1694), UniProt P58972, EC 2.1.1.249
  Co(I)-[dimethylamine-specific corrinoid protein] + dimethylamine + H(+) = methyl-Co(III)-[dimethylamine-specific corrinoid protein] + methylamine [RHEA:41175]
Member: Dimethylamine corrinoid protein 1, gene mtbC1 (MM_2052), UniProt P58979
  Function: Acts as a methyl group carrier between MtbB and MtbA.
Member: Dimethylamine corrinoid protein 2, gene mtbC2 (MM_2961), UniProt P58980
  Function: Acts as a methyl group carrier between MtbB and MtbA.
Member: Dimethylamine corrinoid protein 3, gene mtbC3 (MM_1687), UniProt P58981
  Function: Acts as a methyl group carrier between MtbB and MtbA.
